tpm3 (ZFIN:ZDB-GENE-030826-16)
Organism: Danio rerio
Type: Gene Ontology causal activity model

Annotated activities:
- tpm3 acts causally upstream of or within skeletal myofibril assembly [PMID 28867488]